The 4 TMS YbhQ (YbhQ) Family (TC 9.B.15)
========================================

Transporter Classification Database family. Class 9: Incompletely Characterized Transport Systems; subclass 9.B: Putative transport proteins.

YbhQ of E. coli (TC# 9.B.15.1.1) is a 4 TMS protein with N- and C-termini on the inside (Daley et al., 2005). Some annotations suggest YbhQ is a heme/copper-type cytochrome/quinol oxidase subunit, but this could not be substantiated. Homologues are only found in E. coli and other closely related γ-proteobacteria. The 4 TMSs probably arose by duplication of a 2 TMS-encoding genetic element, but this suggestion needs to be confirmed. A second family (TC# 9.B.15.2) with 4 TMSs and similar sizes is the DUF1772 family with many members from Actinobacteria. It is not established that these two subfamilies of 4 TMS proteins are related.